Reaction: acetamide + (S)-2-amino-6-oxohexanoate residue + H2O2 = N(6)-acetyl-L-lysine residue + O2 + H2O
Mass and charge balanced.
Compounds:
- acetamide (MNXM4428; chebi:27856), C2H5NO, charge 0, SMILES CC(N)=O
- (S)-2-amino-6-oxohexanoate residue (MNXM730445; chebi:131803), C6H9NO2*2, charge 0, SMILES [*]N[C@@H](CCCC=O)C([*])=O
- H2O2 (MNXM732620; chebi:16240), H2O2, charge 0, SMILES [H]OO[H]
- N(6)-acetyl-L-lysine residue (MNXM726992; chebi:61930), C8H14N2O2*2, charge 0, SMILES [*]N[C@@H](CCCCNC(C)=O)C([*])=O
- O2 (MNXM735438; chebi:15379), O2, charge 0, SMILES O=O
- H2O (WATER; mnx:WATER), H2O, charge 0, SMILES [H]O[H]

The same reaction in each source database:
- MetaCyc: a [protein]-N6-acetyl-L-lysine + dioxygen + H2O => a [protein]-(S)-2-amino-6-oxohexanoate + acetamide + hydrogen peroxide
- ModelSEED: H2O + O2 + Tubulin-acetyl-L-lysine = H2O2 + Acetamide + CPD-8649

Names: protein-lysine 6-oxidase
EC numbers: 1.4.3.13 (protein-lysine 6-oxidase)
Source identifiers: MetaCyc RXN-18454, ModelSEED rxn44717
MetaNetX MNXR185895
